demethylblasticidin S (cpd32135) in ModelSEED biochemistry

formula C16H25N8O5, charge 1, mass 409.424; SMILES NC(=[NH2+])NCC[C@H]([NH3+])CC(=O)N[C@H]1C=C[C@H](n2ccc(N)nc2=O)O[C@@H]1C(=O)[O-]; InChIKey OJVBAQZCFZMOBW-NGERZBJRSA-O

MetaCyc CPD-17170

Formed in:
- ATP + cytosinine + (3S)-5-{[amino(iminio)methyl]amino}-3-ammoniopentanoate <=> ADP + Phosphate + H+ + demethylblasticidin S (rxn42674)
Consumed in:
- ATP + L-Leucine + demethylblasticidin S <=> ADP + Phosphate + H+ + L-leucyl-demethyl-blasticidin S (rxn40928)